ATP-Competitive MLKL Binders Have No Functional Impact on Necroptosis.
ATP-Competitive MLKL Binders Have No Functional Impact on Necroptosis. Bin Ma, et al. PLoS One. 2016;11(11):e0165983. PMC5104457, F1

(A) Necroptosis signaling pathway includes RIPK1, RIPK3 and MLKL (B) Analysis of cpd 1% inhibition of 403 non-mutant kinases when tested at 1 μM concentration (the size of the red circle indicates a higher % inhibition). (C) Cpd 4 inhibits none of the 403 non-mutant kinases when tested at 1 μM concentration, but does inhibit pseudokinase MLKL.

Automatic matches of the figure's words to Homo sapiens gene names (unchecked): CPD, RIPK1, RIPK3, MLKL
